AMP biosynthesis via de novo pathway in Ajellomyces capsulatus (strain G186AR / H82 / ATCC MYA-2454 / RMSCC 2432) (Darling's disease fungus) (Histoplasma capsulatum)

Class: Purine metabolism

Sub-pathway: AMP from IMP
Step 1 of 2: Adenylosuccinate synthetase, gene HCBG_03848, UniProt C0NL18, EC 6.3.4.4
  IMP + L-aspartate + GTP = N(6)-(1,2-dicarboxyethyl)-AMP + GDP + phosphate + 2 H(+) [RHEA:15753]
  Cofactors: Mg(2+)
  Location: Cytoplasm
  Function: Plays an important role in the de novo pathway and in the salvage pathway of purine nucleotide biosynthesis. Catalyzes the first committed step in the biosynthesis of AMP from IMP (By similarity).
  Evidence for the pathway: by sequence model
